Unfettered complement activation ultimately results in thrombus formation, platelet consumption, vascular occlusion and mechanical hemolysis
Thrombotic Microangiopathy and the Kidney. Vicky Brocklebank, et al. Clin J Am Soc Nephrol. 2018 Feb 7;13(2):300-317. PMC5967417, F4

Unfettered complement activation ultimately results in thrombus formation, platelet consumption, vascular occlusion and mechanical hemolysis. Complement is activated by the alternative, classic, and lectin pathways. The alternative pathway of complement is a positive amplification loop. C3b interacts with factor B, which is then cleaved by factor D to form the C3 convertase C3bBb. Unchecked, this leads to activation of the terminal complement pathway with generation of the effector molecules, the anaphylatoxin C5a and the membrane attack complex (C5b-9). To protect host cells from bystander damage, the alternative pathway is downregulated by complement regulators including factor H (FH), factor I (FI), and CD46. In complement-mediated aHUS, activating mutations in C3 and CFB and loss-of-function mutations in CFH, CFI, and CD46, in addition to autoantibodies to FH, result in overactivation of the alternative pathway. This leads to immune cell and platelet activation and endothelial cell damage and swelling, with consequent thrombus formation, platelet consumption, vascular occlusion, and mechanical hemolysis. There is evidence that complement is activated in other TMAs, but whether this is a causative, disease modifier, or bystander phenomenon has not yet been elucidated. Eculizumab is a humanized mAb that binds to C5 and prevents activation of the terminal pathway; it thereby inhibits the generation of the effector molecules that cause TMA in individuals in whom a primary defect in complement underlies the TMA pathogenesis. Its role in the treatment of other TMAs is undefined. aHUS, atypical hemolytic uremic syndrome; TMA, thrombotic microangiopathy.

Automatic matches of the figure's words to Homo sapiens gene names (unchecked): COL1A1, COL1A2, CA1, EIF6, NPDC1, C3, ERVK-3
